# c1q
Organism: Homo sapiens
Source: HGNC, functional category of intercellular communication
Parent category: ligand

Members (18):
1. ADIPOQ, C1QL1, C1QL2, C1QL3, C1QL4, C1QTNF1, C1QTNF12, C1QTNF2, C1QTNF3, C1QTNF4, C1QTNF5, C1QTNF6, C1QTNF7, C1QTNF8, C1QTNF9, C1QTNF9B, ERFE, OTOL1